Organism: Rhodopseudomonas palustris (strain ATCC BAA-98 / CGA009)

Sub-pathway: CO(2) and formate from oxalate
Step 1 of 2: Formyl-CoA:oxalate CoA-transferase, gene frc (RPA1945), UniProt Q6N8F8, EC 2.8.3.16
  formyl-CoA + oxalate = oxalyl-CoA + formate [RHEA:16545]
  Evidence for the pathway: by sequence model

Pathway: oxalate degradation (metabolic intermediate degradation) in Rhodopseudomonas palustris (strain ATCC BAA-98 / CGA009).
